INPP5B, inositol polyphosphate-5-phosphatase, 75kDa (Homo sapiens)

Lipid-related gene in the LIPID MAPS Proteome Database (LMP000303). Gene ID 3633. UniProt P32019.

Synonyms: 5PTase
Map Location: 1p34
EC Number: 3.1.3.36
Summary: This gene encodes a member of a family of inositol polyphosphate-5-phosphatases. These enzymes function in the regulation of calcium signaling by inactivating inositol phosphates. The encoded protein is localized to the cytosol and mitochondria, and associates with membranes through an isoprenyl modification near the C-terminus. Alternatively spliced transcript variants of this gene have been described. [provided by RefSeq, Jul 2014]
Catalytic Activity: 1-phosphatidyl-1D-myo-inositol 4,5- bisphosphate + H(2)O = 1-phosphatidyl-1D-myo-inositol 4-phosphate + phosphate.
Function: Hydrolyzes phosphatidylinositol 4,5-bisphosphate (PtIns(4,5)P2) and the signaling molecule phosphatidylinositol 1,4,5-trisphosphate (PtIns(1,4,5)P3), and thereby modulates cellular signaling events.
Ptm: Isoprenylation at Cys-990 may be required for localization at the membrane.
Ptm: May be proteolytically cleaved after Lys-320 as inferred from N-terminal protein sequence of the 75 kda form.
Similarity: Belongs to the inositol 1,4,5-trisphosphate 5- phosphatase type II family.
Similarity: Contains 1 PH domain.
Similarity: Contains 1 Rho-GAP domain. {ECO
Subcellular Location: Cytoplasm, cytosol. Endoplasmic reticulum- Golgi intermediate compartment. Early endosome membrane. Membrane; Peripheral membrane protein; Cytoplasmic side. Cytoplasmic vesicle, phagosome membrane . Golgi apparatus.
Subunit: Interacts with APPL1, FAM109A and FAM109B. Interacts with several Rab GTPases, at least RAB1A, RAB2A, RAB5A, RAB6A, RAB8A, RAB9A and RAB33B; these interactions may play a dual role in targeting INPP5B to the specific membranes and stimulating the phosphatase activity. {ECO
Tissue Specificity: Platelets.
BioCyc pathways: 1D-myo-inositol hexakisphosphate biosynthesis II (mammalian); D-myo-inositol (1,3,4)-trisphosphate biosynthesis
Reactome pathways: Synthesis of IP2, IP, and Ins in the cytosol; Synthesis of IP3 and IP4 in the cytosol
GO function: inositol-1,4,5-trisphosphate 5-phosphatase activity (IDA); metal ion binding (IEA); phosphatidylinositol-4,5-bisphosphate 5-phosphatase activity (IDA)
GO process: inositol phosphate metabolic process (TAS); in utero embryonic development (IEA); phosphatidylinositol dephosphorylation (IDA); regulation of protein processing (IEA); regulation of small GTPase mediated signal transduction (TAS); small GTPase mediated signal transduction (TAS); small molecule metabolic process (TAS); spermatogenesis (IEA); sperm motility (IEA)
GO component: cytoplasm (IDA); cytoplasmic vesicle (IEA); cytosol (IDA); endosome (IEA); Golgi apparatus (IEA); integral component of membrane (IEA); membrane (IDA); microtubule cytoskeleton (IDA); plasma membrane (TAS)
Domains: Endonuclease/exonuclease/phosphatase; Inositol polyphosphate-related phosphatase; Rho GTPase activation protein; Rho GTPase-activating protein domain